Pathway figure: Advances in deciphering the genetic basis of insect cuticular hydrocarbon biosynthesis and variation
Paper: Advances in deciphering the genetic basis of insect cuticular hydrocarbon biosynthesis and variation. Henrietta Holze, et al. Heredity (Edinb). 2021 Feb;126(2):219-234. PMC8027674, F2

Caption: Circles designate chemical compounds, rectangles the corresponding enzymes catalyzing their transitions. Enzymes are numbered from 1 to 10 according to their hypothesized order in the pathway, and asterisks correspond to the respective number of characterized genes whose depicted function has been empirically demonstrated through targeted knockdown studies listed in Table . Reactions and interactions in the CHC biosynthesis pathway that are not completely understood are marked with dashed arrows and question marks. Acetyl-CoA as the initial reactant of CHC biosynthesis is mainly provided by the citric acid cycle. Note that the distinction between microsomal and cytosolic fatty acid synthase is hypothetical and has not yet been unambiguously confirmed. Abbreviations: CoA: Coenzyme A, ACC: acetyl-CoA carboxylase, MCD: malonyl-CoA decarboxylase, LaAT: lipoamide acyltransferase, LCF(A): long-chain fatty (acid), VLC(F): very-long chain (fatty), mb: methyl-branched, un: unsaturated. Figure adapted and synthesized from Howard and Blomquist (), Blomquist and Bagnères (), Chung and Carroll (), Ginzel and Blomquist ().
